One subsystem of OptFlux repository model Arabidopsis_core_model, a genome-scale metabolic model of Arabidopsis thaliana: 1 reaction and 3 genes.

1. Threonine synthase, EC 4.2.3.1
   H2O, water + O-Phosphohomoserine => Orthophosphate + Threonine  (chloroplast)
   Genes: 2*(MTO2 or AT1G72810)

Subsystem: threonine synthesis